# PTPRK
Organism: Homo sapiens
Protein name: Receptor-type tyrosine-protein phosphatase kappa

Receptors in cell-cell communication lists:
1. PTPRK (Receptor-type tyrosine-protein phosphatase kappa): listed by ConnectomeDB2025, ICELLNET v2, connectomeDB2020; Cell adhesion; plasma membrane ligand; PMID 8264577, 30924770
2. EGFR (Epidermal growth factor receptor): listed by NicheNet v2